Pathway figure: Characterization of microRNAs expression profiles in human dental-derived pluripotent stem cells
Paper: Characterization of microRNAs expression profiles in human dental-derived pluripotent stem cells. Xiaobing Tan, et al. PLoS One. 2017;12(5):e0177832. PMC5436827, F7
Possible Homo sapiens genes, matched automatically to the figure's text: TNF, PRKAA1, PRKAG1, TGFB1, TGFB2, PRKAB2, MTOR, MAPK13, MAPK11, PRKAG3, MAPK12, MAPK10, MAPK14, TGFB3, PRKAB1, SETD2, MAPK8, PRKAA2, PRKAG2, MAPK9, MAPK1, MAPK3

Caption: The red nodes represent the target genes of the differentially expressed miRNAs, and the green nodes represent the involved KEGG pathway.
